MNXR134450: 1-methyl-4-phenyl-1,2,3,6-tetrahydropyridine,NADPH:oxygen

Reaction: 1-methyl-4-phenyl-1,2,3,6-tetrahydropyridine + O2 + methane = 1-methyl-4-phenyl-1,2,3,6-tetrahydropyridine N-oxide + methanol
Mass and charge balanced.
Compounds:
- 1-methyl-4-phenyl-1,2,3,6-tetrahydropyridine (MNXM6042; chebi:17963), C12H15N, charge 0, SMILES CN1CC=C(C2=CC=CC=C2)CC1
- O2 (MNXM735438; chebi:15379), O2, charge 0, SMILES O=O
- methane (MNXM739586; chebi:16183), CH4, charge 0, SMILES [H]C([H])([H])[H]
- 1-methyl-4-phenyl-1,2,3,6-tetrahydropyridine N-oxide (MNXM6616; chebi:17472), C12H15NO, charge 0, SMILES C[N+]1([O-])CC=C(C2=CC=CC=C2)CC1
- methanol (MNXM729799; chebi:17790), CH4O, charge 0, SMILES [H]OC([H])([H])[H]
EC numbers: 1.14.13.8 (flavin-containing monooxygenase)

The same reaction in each source database:
- ModelSEED rxn03117 (1-methyl-4-phenyl-1,2,3,6-tetrahydropyridine,NADPH:oxygen; oxidoreductase (N-oxide-forming)): O2 + Methane + MPTP = H+ + Methanol + 1-Methyl-4-phenyl-1,2,3,6-tetrahydropyridine N-oxide
